Organism: Anaeromyxobacter dehalogenans (strain 2CP-C)

Member: Glycerol-3-phosphate dehydrogenase [NAD(P)+], gene gpsA (Adeh_0396), UniProt Q2IMY8, EC 1.1.1.94
  dihydroxyacetone phosphate + NADH + H(+) => sn-glycerol 3-phosphate + NAD(+) [RHEA:11092]
  dihydroxyacetone phosphate + NADPH + H(+) => sn-glycerol 3-phosphate + NADP(+) [RHEA:11096]
  Location: Cytoplasm
  Evidence for the pathway: by sequence model

Pathway: glycerophospholipid metabolism (membrane lipid metabolism) in Anaeromyxobacter dehalogenans (strain 2CP-C).
